A KEGG ortholog group

Name of this ortholog: small nucleolar RNA SNORA52
KEGG ortholog K14911
Symbol: SNORA52, ACA52

## Genes in model organisms
- Homo sapiens (human): SNORA52
- Mus musculus (house mouse): Snora52
- Rattus norvegicus (rat): Snora52
